Pathway: glycolysis
Organism: Salmonella choleraesuis (strain SC-B67)

Class: Carbohydrate degradation

Sub-pathway: D-glyceraldehyde 3-phosphate and glycerone phosphate from D-glucose
Step 2 of 4: Glucose-6-phosphate isomerase, gene pgi (SCH_4100), UniProt Q57H06, EC 5.3.1.9
  alpha-D-glucose 6-phosphate = beta-D-fructose 6-phosphate [RHEA:11816]
  Location: Cytoplasm
  Function: Catalyzes the reversible isomerization of glucose-6-phosphate to fructose-6-phosphate.
  Evidence for the pathway: by sequence model
Step 3 of 4: ATP-dependent 6-phosphofructokinase, gene pfkA (SCH_3953), UniProt Q57HF3, EC 2.7.1.11
  beta-D-fructose 6-phosphate + ATP = beta-D-fructose 1,6-bisphosphate + ADP + H(+) [RHEA:16109]
  Cofactors: Mg(2+)
  Regulation: Allosterically activated by ADP and other diphosphonucleosides, and allosterically inhibited by phosphoenolpyruvate.
  Location: Cytoplasm
  Evidence for the pathway: by sequence model

Sub-pathway: D-glyceraldehyde 3-phosphate from glycerone phosphate
Step 1 of 1: Triosephosphate isomerase, gene tpiA (SCH_3970), UniProt Q57HD6, EC 5.3.1.1
  D-glyceraldehyde 3-phosphate = dihydroxyacetone phosphate [RHEA:18585]
  Location: Cytoplasm
  Evidence for the pathway: by sequence model

Sub-pathway: pyruvate from D-glyceraldehyde 3-phosphate
Step 2 of 5: Phosphoglycerate kinase, gene pgk (SCH_3011), UniProt Q57K45, EC 2.7.2.3
  (2R)-3-phosphoglycerate + ATP = (2R)-3-phospho-glyceroyl phosphate + ADP [RHEA:14801]
  Location: Cytoplasm
  Evidence for the pathway: by sequence model
Step 3 of 5: 2,3-bisphosphoglycerate-dependent phosphoglycerate mutase, gene gpmA (SCH_0770), UniProt Q57RI5, EC 5.4.2.11
  (2R)-2-phosphoglycerate = (2R)-3-phosphoglycerate [RHEA:15901]
  Function: Catalyzes the interconversion of 2-phosphoglycerate and 3-phosphoglycerate.
  Evidence for the pathway: by sequence model
Step 3 of 5: Probable phosphoglycerate mutase GpmB, gene gpmB (SCH_4430), UniProt Q57G26, EC 5.4.2.-
  (2R)-2-phosphoglycerate = (2R)-3-phosphoglycerate [RHEA:15901]
  Evidence for the pathway: by sequence model
Step 3 of 5: 2,3-bisphosphoglycerate-independent phosphoglycerate mutase, gene gpmI (SCH_3627), UniProt Q57IC9, EC 5.4.2.12
  (2R)-2-phosphoglycerate = (2R)-3-phosphoglycerate [RHEA:15901]
  Cofactors: Mn(2+)
  Function: Catalyzes the interconversion of 2-phosphoglycerate and 3-phosphoglycerate.
  Evidence for the pathway: by sequence model
Step 4 of 5: Enolase, gene eno (SCH_2886), UniProt Q57KH0, EC 4.2.1.11
  (2R)-2-phosphoglycerate = phosphoenolpyruvate + H2O [RHEA:10164]
  Cofactors: Mg(2+)
  Location: Cytoplasm. Secreted. Cell surface
  Evidence for the pathway: by sequence model
